CALB1 (calbindin 1, 28kDa)
Signalling relations curated in SPIKE. Organism: Homo sapiens.

- Interacts with: TRPV6 [PMID 16763551]; TRPV5 [PMID 16763551]